SynGO synapse annotation of Nrg3
GO-CAM causal activity model. Organism: Mus musculus.
Rationale: By using Nrg3 -/- mice slices of the hippocampus, the authors find that the formation of excitatory synapses is impaired by the loss of Nrg3 by measuring GluA4 puncta (Figure 1H). This is also observed in primary cultures obtained from Nrg3 -/- mice (Figure 2D) Nrg3 is provided presynaptically, as co-culturing primary neurons from Nrg3-/- mice with wild type primary neurons demonstrates that Nrg3 is observed in spines of all neurons, both wild type and Nrg3 -/-, indicating that Nrg3 is not provided postsynaptically but it is produced presynaptically by wild type neurons and provided in trans to Nrg3 -/- neurons (Figure 2F, F', F').. Experimental description: "The following mutant mouse strains were used in this study: Nrg3, Nrg3 ...", "Cortex, hippocampus, and striatum were dissected from juvenile mice (P30-60) and..."

Annotated activities:
1. activity of Nrg3 [cell-based assay, confocal microscopy, immunodetection assay, knockout: PMID 30049711]
   part of: synapse assembly (occurs in glutamatergic synapse (part of hippocampal formation)) [PMID 30049711]

Gene products: Nrg3